Abnormal Hedgehog (Hh) signal transduction caused by EFCAB7 mutation
A splicing variant in EFCAB7 hinders ciliary transport and disrupts cardiac development. Xin Yang, et al. J Biol Chem. 2025 Mar;301(3). PMC11889548, F5

Abnormal Hedgehog (Hh) signal transduction caused by EFCAB7 mutation.A, mechanism of Hedgehog Signaling Activity. Hedgehog signaling activity is primarily directed through the activated membrane protein receptor SMO, which, upon activation, stimulates the nuclear transcription factor GLI gene family. These GLI proteins then enter the nucleus and initiate the expression of downstream target genes. Notably, both the SMO receptor and GLI transcription factors are localized on the ciliary membrane or within the cilia. B, effect of EFCAB7 Mutation on Hh Signaling. Mutation in EFCAB7 leads to a decrease in the number and length of cilia, which subsequently impairs the cilia-mediated Hedgehog signaling pathway. The absence of EFCAB7 protein may hinder the transport of SMO within primary cilia, resulting in a significant reduction in the expression of the GLI transcription factor. Consequently, the decreased expression of GLI-binding target genes, such as Myh6, Zfpm1, and Nkx2-5, leads to outflow tract dysplasia and congenital heart defects, including TOF

Text mining of the figure suggests these Homo sapiens genes: SUFU, SMO, EVC2, EFCAB7, EVC, GIP, MYH6, NKX2-5
